Isopentenyl diphosphate biosynthesis via DXP pathway in Koribacter versatilis (strain Ellin345)

Class: Isoprenoid biosynthesis

Sub-pathway: isopentenyl diphosphate from 1-deoxy-D-xylulose 5-phosphate
Step 4 of 6: 2-C-methyl-D-erythritol 2,4-cyclodiphosphate synthase, gene ispF (Acid345_0187), UniProt Q1IVA8, EC 4.6.1.12
  4-CDP-2-C-methyl-D-erythritol 2-phosphate = 2-C-methyl-D-erythritol 2,4-cyclic diphosphate + CMP [RHEA:23864]
  Cofactors: a divalent metal cation
  Function: Involved in the biosynthesis of isopentenyl diphosphate (IPP) and dimethylallyl diphosphate (DMAPP), two major building blocks of isoprenoid compounds. Catalyzes the conversion of 4-diphosphocytidyl-2-C-methyl-D-erythritol 2-phosphate (CDP-ME2P) to 2-C-methyl-D-erythritol 2,4-cyclodiphosphate (ME-CPP) with a corresponding release of cytidine 5-monophosphate (CMP).
  Evidence for the pathway: by sequence model
Step 5 of 6: 4-hydroxy-3-methylbut-2-en-1-yl diphosphate synthase (flavodoxin), gene ispG (Acid345_1423), UniProt Q1IRS5, EC 1.17.7.3
  (2E)-4-hydroxy-3-methylbut-2-enyl diphosphate + oxidized [flavodoxin] + H2O + 2 H(+) = 2-C-methyl-D-erythritol 2,4-cyclic diphosphate + reduced [flavodoxin] [RHEA:43604]
  Cofactors: [4Fe-4S] cluster
  Evidence for the pathway: by sequence model
